Pathway figure: Genetic factors influencing cytarabine therapy
Paper: Genetic factors influencing cytarabine therapy. Jatinder K Lamba. Pharmacogenomics. ;10(10):1657-1674. PMC2828057, F1
Candidate Homo sapiens genes, from OCR of the figure and alias matching: CDA, NT5C2, DCK, DCTD, RRM1, RRM2
Candidate Mus musculus genes, from OCR of the figure and alias matching: Cda, Nt5c2, Dck, Dctd, Rrm1, Rrm2

Caption: Key candidate genes involved in the metabolic activation of ara-C are shown. DCK and hENT1 are favorable for therapeutic efficacy of ara-C and other nucleoside analogs and CDA, DCTD and NT5C2 are not.Ara-C: Cytarabine; CDA: Cytidine deaminase; DCK: Deoxycytidine kinase; DCTD: Deoxycytidylate deaminase; NT5C2: 5´nucleotidase.
